Model for action of GNA-3 in N
Regulation of Conidiation and Adenylyl Cyclase Levels by the Gα Protein GNA-3 in Neurospora crassa. Ann M. Kays, et al. Mol Cell Biol. 2000 Oct;20(20):7693-7705. PMC86343, F8

Model for action of GNA-3 in N. crassa. Control of adenylyl cyclase protein levels by GNA-3 and GTP-dependent stimulation by GNA-1 results in regulation of intracellular cAMP levels. Binding of cAMP to PKA results in dissociation of the MCB (regulatory) and PKA-C (catalytic) subunits. Activated PKA-C positively regulates aerial hypha formation and apical extension of basal hyphae and negatively regulates aerial and submerged conidiation and glucose-regulated gene expression. GNA-3 also regulates ascospore production through a cAMP-independent pathway. RCO-3 has previously been shown to negatively influence submerged conidiation and glucose-regulated gene expression (). A Gβ protein, GNB-1, has been identified in N. crassa, and its function is currently being investigated (Q. Yang, S. I. Poole, and K. A. Borkovich, unpublished data). Gray arrows indicate steps that may involve intermediate components. Question marks indicate unknown ligands for GPCRs coupled to GNA-1 and GNA-3.

Automatic matches of the figure's words to Homo sapiens gene names (unchecked): NRGN, DMXL2, CBX8, MTG1, GNPNAT1, CRIPTO, ATP8A2, GNB1
